Pyruvate metabolism in an organism that the file does not name
Subsystem of OptFlux repository model iCyh755, a genome-scale metabolic model of an organism that the file does not name. It holds 9 reactions and 11 genes.
The model file names no subsystems; reactions are grouped by the subsystem or pathway that their identifiers have in BiGG, VMH, KEGG or MetaCyc, so a group may be only a fragment of its pathway.

1. (R)-2-Ethylmalate 2-oxobutanoyl-lyase (CoA-acylating) (rxn00739), EC 2.3.3.6
   H2O + Acetyl-CoA + 2-Oxobutyrate => H+ + CoA + (R)-2-Ethylmalate  (cytosol)
   Genes: Cyan8802_0860

2. (S)-Malate:NAD+ oxidoreductase(oxaloacetate-decarboxylating) (rxn00159), EC 1.1.1.38
   NAD + L-Malate => NADH + Pyruvate + CO2  (cytosol)
   Genes: Cyan8802_3203

3. ATP:pyruvate,water phosphotransferase (rxn00147), EC 2.7.9.2
   H2O + Pyruvate + ATP => H+ + Phosphate + AMP + Phosphoenolpyruvate  (cytosol)
   Genes: Cyan8802_2864 or Cyan8802_3993 or Cyan8802_0623

4. Orthophosphate:oxaloacetate carboxyl-lyase (phosphorylating) (rxn00251), EC 4.1.1.31
   H2O + CO2 + Phosphoenolpyruvate => Oxaloacetate + 2 H+ + Phosphate  (cytosol)
   Genes: Cyan8802_2647

5. (R)-Lactate:NAD+ oxidoreductase (rxn00500), EC 1.1.1.28
   NAD + D-Lactate <=> NADH + Pyruvate + H+  (cytosol)
   Genes: Cyan8802_2306

6. (S)-Malate:NADP+ oxidoreductase(oxaloacetate-decarboxylating) (rxn00161), EC 1.1.1.40
   NADP + L-Malate => Pyruvate + CO2 + NADPH  (cytosol)
   Genes: Cyan8802_0461

7. Acetyl phosphate phosphohydrolase (rxn00227), EC 3.6.1.7
   H2O + Acetylphosphate => 2 H+ + Phosphate + Acetate  (cytosol)
   Genes: Cyan8802_3149

8. S-(2-Hydroxyacyl)glutathione hydrolase (rxn01274), EC 3.1.2.6
   H2O + (R)-S-Lactoylglutathione => H+ + GSH + D-Lactate  (cytosol)
   Genes: Cyan8802_3665

9. (R)-S-Lactoylglutathione methylglyoxal-lyase (isomerizing) (rxn01834), EC 4.4.1.5
   GSH + 2-Oxopropanal => (R)-S-Lactoylglutathione  (cytosol)
   Genes: Cyan8802_3896